Text mining of the figure suggests these Homo sapiens genes: CALR, MPL, JAK2, STAT3, TPO, CBL, SH2B3

Caption: Mechanisms of JAK2 activation by MPN driver mutations. (A) Normal mechanism for receptor activation of the human thrombopoietin (TPO) receptor MPL (myeloproliferative leukemia proto-oncogene). MPL, expressed in HSPC and megakaryocytic lineage cells, exists in an equilibrium between inactive monomers and active homodimers. Binding of the monomeric ligand TPO stabilizes dimer formation, allowing phosphorylation of the receptor by dimeric JAK2 tyrosine kinase. This step initiates intracellular signaling downstream of active JAK2. The active receptor-kinase holocomplex is subject to inhibition by several inhibitor molecules, notably SOCS (suppressor of cytokine signaling) family proteins, tyrosine phosphatases, and the adaptor protein SH2B3 (also known as LNK, lymphocyte linker protein). Mutations in genes encoding these various inhibitory molecules are rare driver mutations in MPNs, which lead to JAK2 hyperactivation by removal of physiologic inhibition. (B) Activation of JAK2 signaling by mutant CALR. The single-pass transmembrane protein CALR (calreticulin) is a calcium-binding chaperone protein that normally recycles between plasma and intracellular membranes in the secretory pathway. Mutated CALR acquires a neomorphic C-terminus (depicted as striped), which is capable of binding to and dimerizing MPL, consequently producing signaling-active MPL homodimers, which recruit and activate JAK2, in the absence of TPO binding. CALR mutations in MPN are therefore hypothesized to have similar effects to activating MPL W515L/K mutations, which are present in roughly 10% of ET and MF patients. (C) Effect of the JAK2 V617F mutation. JAK2 (Janus kinase), depicted as the ancient Roman god Janus (sculpture in the Vatican Museum, Rome), contains homologous kinase and pseudokinase domains, the pseudokinase being inhibitory to the kinase. V617F mutation in the pseudokinase domain inactivates the inhibition, producing a constitutively active (autophosphorylated) kinase. (D) Direct activation of JAK/STAT signaling by active JAK2. Mutant JAK2 (typically V617F) dimerizes MPL and other cytokine receptors, rendering the receptor active even in absence of a bound ligand. The active receptor-bound JAK2 phosphorylates STAT3 and STAT5 homodimers, which then translocate to the nucleus to activate transcription. Unlike MPL and CALR mutations, JAK2 mutations enable constitutive JAK2 activity even in cells that do not express MPL. Mutant JAK2 has been shown to promote epigenetic changes and increase the potential for unrepaired DNA damage. Active JAK2 collaterally activates MAP kinase (MAPK) and PI3 kinase (PI3K) signaling pathways independently of STAT3 and STAT5.
Paper: Inflammatory Pathophysiology as a Contributor to Myeloproliferative Neoplasms. Daniel Arthur Corpuz Fisher, et al. Front Immunol. 2021;12:683401. PMC8204249, F1
Pathway figure: Inflammatory Pathophysiology as a Contributor to Myeloproliferative Neoplasms
